Pathway figure: Functions of the calcineurin signaling pathway in S
Paper: Calcium-calmodulin-calcineurin signaling: A globally conserved virulence cascade in eukaryotic microbial pathogens. Hee-Soo Park, et al. Cell Host Microbe. ;26(4):453-462. PMC6788756, F2
Text mining of the figure suggests these Homo sapiens genes: CA1, CNA1, SIM1, SIM2, RCN1, ATG13, YAP1, GPX2, RCN2, HES1, VPS36, CPS1, MID1
Text mining of the figure suggests these Mus musculus genes: Hsl1, hph1, Sim1, Sim2, Rcn1, tda1, Atg13, Yap1, Gpx2, Rcn2, Hes1, Vps36, Cps1, wal, Mid1

Caption: The phenotypes and functions attributed to calcineurin signaling in fungal species occur via Crz1-dependent and Crz1-independent pathways. In each species, some calcineurin functions are mediated via Crz1, while others are independent of Crz1 and mediated by other calcineurin targets.
